Members of one enzyme class:

- formate dehydrogenase (cytochrome). 2 Fe(III)-[cytochrome b1] + formate = 2 Fe(II)-[cytochrome b1] + CO2 + H(+)
- Deleted entry
- Transferred entry: 1.17.2.3 (formate dehydrogenase (cytochrome c-553))
- Deleted entry

These make up enzyme class EC 1.2.2.-: Oxidoreductases > Acting on the aldehyde or oxo group of donors > With a cytochrome as acceptor.
